Pathway figure: GRHL2‐dependent miR‐200 in NAFLD
Paper: GRHL2 induces liver fibrosis and intestinal mucosal barrier dysfunction in non‐alcoholic fatty liver disease via microRNA‐200 and the MAPK pathway. Ying Wang, et al. J Cell Mol Med. 2020 Jun;24(11):6107-6119. PMC7294114, F6
Candidate Mus musculus genes, from OCR of the figure and alias matching: Apk, Grhl2, Sirt1

Caption: Mechanism of GRHL2‐dependent miR‐200 in NAFLD. GRHL2 exacerbates liver fibrosis and intestinal mucosal barrier dysfunction by down‐regulating SIRT1 through activating miR‐200. Meanwhile, GRHL2 also ameliorates liver fibrosis and intestinal mucosal barrier dysfunction by activating MAPK signalling pathway in NAFLD
